Metabolic pathway of HT biosynthesis and the metabolic engineering strategies employed in this study
Systems metabolic engineering for hydroxytyrosol production in Escherichia coli. Wenjing Jiang, et al. Appl Environ Microbiol. 2026 May;92(5). PMC13188884, F1

Metabolic pathway of HT biosynthesis and the metabolic engineering strategies employed in this study. The green arrow represents the overexpressed gene, the orange arrow represents the heterologous gene, and the gray arrow has two diagonal lines on it to represent the deleted gene. Abbreviations: G6P, glucose-6-phosphate; F6P, fructose-6-phosphate; G3P, glyceraldehyde 3-phosphate; 2PG, glycerate 2-phosphate; PEP, phosphoenolpyruvate; Pyr, pyruvate; Ru5P, ribulose-5-phosphate; Xu5P, xylulose-5-phosphate; R5P, ribose-5-phosphate; S7P, sedoheptulose 7-phosphate; G3P, glyceraldehyde 3-phosphate; E4P, erythrose 4-phosphate; DAHP, 3-deoxy-d-arabino-heptulosonate-7-phosphate synthase; SHK, shikimate; CHO, chorismate; 4-HPP, 4-hydroxyphenylpyruvate; Phe, phenylalanine; Tyr, L-tyrosine; 4-HPA, 4-hydroxyphenylacetaldehyde; 4-HPAA, 4-hydroxyphenylacetic acid; DHPB, L-3,4-dihydroxybutan-2-one 4-phosphate; DRL, 6,7-dimethyl-8-(d-ribityl)lumazine; GTP, guanosine 5'-triphosphate; FMN, riboflavin-5-phosphate; FAD, flavin adenine dinucleotide; pykF, pyruvate kinase; tktA, transketolase; talB, transaldolase; tyrR, DNA-binding transcriptional dual regulator; aroGfbr, 3-deoxy-7-phosphoheptulonate synthase; tyrAfbr, prephenate dehydrogenase; pheA, chorismate mutase/prephenate dehydratase; tyrB, tyrosine aminotransferase; feaB, phenylacetaldehyde dehydrogenase; ARO10, phenylpyruvate decarboxylase; ADH6, alcohol dehydrogenase; HpaBC, 4-hydroxyphenylacetic acid 3-monooxygenase; ribA, 3,4-dihydroxy 2-butanone 4-phosphate synthase; ribH, 6,7-dimethyl-8-ribityllumazine synthase; ribE, riboflavin synthase; ribC, riboflavin kinase/FMN adenylyltransferase
